Regulon: Rv0576 regulon
Organism: Mycobacterium tuberculosis H37Rv
Source: Abasy Atlas
Regulator gene: transcriptional regulator

Activated targets (1):
- Rv0576, transcriptional regulator: weak evidence

Repressed targets (11):
- aldA, aldehyde dehydrogenase AldA: weak evidence
- Rv0516c, anti-anti-sigma factor: weak evidence
- Rv1986, amino-acid transporter: weak evidence
- Rv2034, ArsR family HTH-type transcriptional repressor: weak evidence
- whiB4, transcriptional regulator WhiB4: weak evidence
- mutT3, 8-oxo-dGTP diphosphatase: weak evidence
- Rv3661, hypothetical protein: weak evidence
- fadD5, fatty-acid--CoA ligase FadD5: weak evidence
- Rv2336, hypothetical protein: weak evidence
- Rv3660c, hypothetical protein: weak evidence
- Rv1519, hypothetical protein: weak evidence

Targets with no stated sign (21):
- mce4A, Mce family protein Mce4A: weak evidence
- Rv0412c, membrane protein: weak evidence
- vapB2, antitoxin VapB2: weak evidence
- mazE6, antitoxin MazE6: weak evidence
- gmhB, D-glycero-alpha-D-manno-heptose-1,7-bisphosphate 7-phosphatase: weak evidence
- bfr, bacterioferritin BfrA: weak evidence
- mce1R, transcriptional regulator Mce1R: weak evidence
- Rv2779c, Lrp/AsnC family transcriptional regulator: weak evidence
- yrbE4B, integral membrane protein: weak evidence
- Rv2307B, glycine-rich protein: weak evidence
- Rv0302, transcriptional regulator: weak evidence
- whiB1, transcriptional regulator WhiB1: weak evidence
- rpoC, DNA-directed RNA polymerase subunit beta': weak evidence
- ppe59, PPE family protein PPE59: weak evidence
- hsdS, type I restriction/modification system specificity determinant HsdS: weak evidence
- wag31, cell wall synthesis protein Wag31: weak evidence
- Rv3403c, hypothetical protein: weak evidence
- Rv3528c, hypothetical protein: weak evidence
- Rv0517, acyltransferase: weak evidence
- Rv1847, esterase: weak evidence
- carD, RNA polymerase-binding transcription factor CarD: weak evidence
